A mathematical model

Component membrane
  values: V = -49.541 millivolt, R = 8314.47 joule per kilomole kelvin, T = 310 kelvin, F = 96485.3 coulomb per mole, Cm = 5.5e-05 microF
  d(V)/dtime = (-(i_Na + i_Ca_T + i_Ca_L + i_K + i_f + i_B + i_NaK + i_NaCa + i_Ca_P + i_K_ACh)) / Cm
Component sodium_current
  values: P_Na = 0.00344 mul per second
  F_ACh_Na = 1 - ACh / (ACh + 0.001)
  i_Na = F_ACh_Na * P_Na * m^3 * h1 * h2 * Na_c * V * F^2 / (R * T) * (exp((V - E_Na) * F / (R * T)) - 1) / (exp(V * F / (R * T)) - 1)
Component sodium_current_m_gate
  values: m = 0.250113
  alpha_m = (-824) * (V + 51.9) / (exp((V + 51.9) / (-8.9)) - 1)
  beta_m = 32960 * exp((V + 51.9) / (-8.9))
  m_infinity = alpha_m / (alpha_m + beta_m)
  tau_m = 1 / (alpha_m + beta_m) + 1.5e-05
  d(m)/dtime = (m_infinity - m) / tau_m
Component sodium_current_h_gate
  values: h1 = 0.0013869, h2 = 0.00206546
  alpha_h1 = 165 * exp((V + 101.3) / (-12.6))
  beta_h1 = 12360 / (320 * exp((V + 101.3) / (-12.6)) + 1)
  h1_infinity = alpha_h1 / (alpha_h1 + beta_h1)
  tau_h1 = 1 / (alpha_h1 + beta_h1)
  h2_infinity = h1_infinity
  tau_h2 = 20 * tau_h1
  d(h1)/dtime = (h1_infinity - h1) / tau_h1
  d(h2)/dtime = (h2_infinity - h2) / tau_h2
Component L_type_Ca_channel
  values: g_Ca_L_cont = 0.02115 microS, E_Ca_L = 46.4 millivolt
  F_cAMP_CaL = 0.4 * (1 + 4.5 * cAMP / (cAMP + 0.0065)) + 0.03157
  g_Ca_L = g_Ca_L_cont * F_cAMP_CaL
  Open_Prob = f_L * d_L + 0.095 * d_L_infinity
  Driving_term_ohmic = V - E_Ca_L
  i_Ca_L = g_Ca_L * Open_Prob * Driving_term_ohmic
Component L_type_Ca_channel_d_gate
  values: d_L = 0.00257277
  alpha_d_L = (-28.39) * (V + 35) / (exp((V + 35) / (-2.5)) - 1) + (-84.9) * V / (exp((-0.208) * V) - 1)
  beta_d_L = 11.43 * (V - 5) / (exp(0.4 * (V - 5)) - 1)
  tau_d_L = 1 / (alpha_d_L + beta_d_L)
  d_L_infinity = 1 / (1 + exp((V + 14.1) / (-6)))
  d(d_L)/dtime = (d_L_infinity - d_L) / tau_d_L
Component L_type_Ca_channel_f_gate
  values: f_L = 0.98651
  alpha_f_L = 3.75 * (V + 28) / (exp((V + 28) / 4) - 1)
  beta_f_L = 30 / (1 + exp((V + 28) / (-4)))
  tau_f_L = 1 / (alpha_f_L + beta_f_L)
  f_L_infinity = 1 / (1 + exp((V + 30) / 5))
  d(f_L)/dtime = (f_L_infinity - f_L) / tau_f_L
Component T_type_Ca_channel
  values: g_Ca_T = 0.02521 microS, E_Ca_T = 45 millivolt
  i_Ca_T = g_Ca_T * d_T * f_T * (V - E_Ca_T)
Component T_type_Ca_channel_d_gate
  values: d_T = 0.0201211
  alpha_d_T = 1068 * exp((V + 26.3) / 30)
  beta_d_T = 1068 * exp((V + 26.3) / (-30))
  tau_d_T = 1 / (alpha_d_T + beta_d_T)
  d_T_infinity = 1 / (1 + exp((V + 26.3) / (-6)))
  d(d_T)/dtime = (d_T_infinity - d_T) / tau_d_T
Component T_type_Ca_channel_f_gate
  values: f_T = 0.194511
  alpha_f_T = 15.3 * exp((V + 61.7) / (-83.3))
  beta_f_T = 15 * exp((V + 61.7) / 15.38)
  tau_f_T = 1 / (alpha_f_T + beta_f_T)
  f_T_infinity = 1 / (1 + exp((V + 61.7) / 5.6))
  d(f_T)/dtime = (f_T_infinity - f_T) / tau_f_T
Component delayed_rectifying_potassium_current
  F_cAMP_K = 0.62 * (1 + 2.6129 * cAMP / (cAMP + 0.009)) - 0.025
  g_K = F_cAMP_K * 0.00693 * (K_b / 1)^0.59
  i_K = g_K * P_a * P_i * (V - E_K)
Component delayed_rectifying_potassium_current_P_a_gate
  values: P_a = 0.0230228
  P_a_infinity = 1 / (1 + exp((V + 5.1) / (-7.4)))
  tau_P_a = 1 / (17 * exp(0.0398 * V) + 2.11 * exp((-0.051) * V))
  d(P_a)/dtime = (P_a_infinity - P_a) / tau_P_a
Component delayed_rectifying_potassium_current_P_i_gate
  values: P_i = 0.377773
  alpha_P_i = 100 * exp((-0.0183) * V)
  beta_P_i = 656 * exp(0.00942 * V)
  d(P_i)/dtime = alpha_P_i * (1 - P_i) - beta_P_i * P_i
Component linear_background_current
  values: g_B_Na = 0.00016 microS, g_B_Ca = 3.64e-05 microS, g_B_K = 6.94e-05 microS
  F_ACh_bNa = 1 - ACh / (ACh + 0.5)
  i_B_Na = F_ACh_bNa * g_B_Na * (V - E_Na)
  i_B_Ca = g_B_Ca * (V - E_Ca)
  i_B_K = g_B_K * (V - E_K)
  i_B = i_B_Na + i_B_Ca + i_B_K
Component hyperpolarisation_activated_current
  values: g_f_Na = 0.0067478 microS, g_f_K = 0.0128821 microS
  i_f_Na = g_f_Na * y^2 * (V - 75)
  i_f_K = g_f_K * y^2 * (V + 85)
  i_f = i_f_Na + i_f_K
Component hyperpolarisation_activated_current_y_gate
  values: y = 0.0922778
  V_half = 20.5 / (1 + exp((cAMP - 0.0034) / (-0.0005))) - 78.56
  y_infinity = 1 / (1 + exp((V - V_half) / 9))
  tau_y = 1 / (1.6483 * exp((V + 54.06) / (-24.33)) + 14.0106 / (0.7 + exp((V + 60) / (-5.5))))
  d(y)/dtime = (y_infinity - y) / tau_y
Component sodium_potassium_pump
  values: K_m_Na = 5.46 millimolar, K_m_K = 0.621 millimolar, i_NaK_max = 0.2192 nanoA
  F_cAMP_NaK = 1.6 / (1 + exp((cAMP - 0.00375) / (-0.00015))) + 0.99
  i_NaK = {(2 - F_cAMP_NaK) * i_NaK_max * (Na_i / (K_m_Na + Na_i))^3 * (K_c / (K_m_K + K_c))^2 * 1.6 / (1.5 + exp((V + 60) / (-40))) if Ca_i < 0.00015; otherwise F_cAMP_NaK * i_NaK_max * (Na_i / (K_m_Na + Na_i))^3 * (K_c / (K_m_K + K_c))^2 * 1.6 / (1.5 + exp((V + 60) / (-40)))}
Component calcium_pump_current
  values: i_Ca_P_max = 0.02869 nanoA
  i_Ca_P = i_Ca_P_max * Ca_i / (Ca_i + 0.0004)
Component sodium_calcium_pump
  values: K_NaCa = 1.248e-05 nanoA, d_NaCa = 0.0001, gamma = 0.5
  i_NaCa = K_NaCa * (Na_i^3 * Ca_c * exp(0.03743 * V * gamma) - Na_c^3 * Ca_i * exp(0.03743 * V * (gamma - 1))) / (1 + d_NaCa * (Ca_i * Na_c^3 + Ca_c * Na_i^3))
Component muscarinic_potassium_current
  values: g_K_ACh_base = 0.007833 microS, a = 0
  i_K_ACh = a * I_K_ACh
  d(a)/dtime = beta_a * (1 - a) - alpha_a * a
  beta_a = 12.32 / (1 + 0.0042 / ACh)
  alpha_a = 17 * exp(0.0133 * (V + 40))
  I_K_ACh = g_K_ACh * (V - E_K)
  g_K_ACh = P_M2_KACh * g_K_ACh_base
  P_M2_KACh = {1.026 / (1 + exp((f_Vagal + 11.05) / (-7.5095))) - 0.99 if f_Vagal < 100 and f_Vagal > 25; otherwise 0.0006}
Component intracellular_concentrations_and_buffer_equations
  values: Na_i = 9.70162 millimolar, Ca_i = 0.000378702 millimolar, K_i = 140.735 millimolar, Ca_Calmod = 0.141168, Ca_Trop = 0.073314, Ca_Mg_Trop = 0.761855, Mg_Mg_Trop = 0.209705, Mg_i = 2.5 millimolar
  V_i = 0.465 * Vol
  phi_C = 129000 * Ca_i * (1 - Ca_Calmod) - 307 * Ca_Calmod
  d(Ca_Calmod)/dtime = phi_C
  phi_TC = 50500 * Ca_i * (1 - Ca_Trop) - 252 * Ca_Trop
  d(Ca_Trop)/dtime = phi_TC
  phi_TMgC = 129000 * Ca_i * (1 - (Ca_Mg_Trop + Mg_Mg_Trop)) - 4.25 * Ca_Mg_Trop
  d(Ca_Mg_Trop)/dtime = phi_TMgC
  phi_TMgM = 1290 * Mg_i * (1 - (Ca_Mg_Trop + Mg_Mg_Trop)) - 429 * Mg_Mg_Trop
  d(Mg_Mg_Trop)/dtime = phi_TMgM
  F_C = 0.09 * phi_C
  F_TC = 0.031 * phi_TC
  F_TMgC = 0.062 * phi_TMgC
  phi_B = F_C + F_TC + F_TMgC
  d(Na_i)/dtime = (-(3 * i_NaK + 3 * i_NaCa + i_B_Na + i_f_Na + i_Na)) / (F * V_i)
  d(K_i)/dtime = (2 * i_NaK - (i_K + i_f_K + i_B_K)) / (F * V_i)
  d(Ca_i)/dtime = (2 * i_NaCa + i_rel - (i_Ca_L + i_Ca_T + i_Ca_P + i_B_Ca + i_up)) / (2 * V_i * F) - phi_B
Component cleft_space_equations
  values: Na_c = 139.999 millimolar, Ca_c = 2.00474 millimolar, K_c = 5.38901 millimolar, K_b = 5.4 millimolar, Na_b = 140 millimolar, Ca_b = 2 millimolar, Vol = 3.497e-06 mm cubed, tau_p = 0.01 second
  V_c = 0.136 * Vol
  d(Na_c)/dtime = (Na_b - Na_c) / tau_p + (i_Na + 3 * i_NaCa + 3 * i_NaK + i_B_Na + i_f_Na) / (F * V_c)
  d(K_c)/dtime = (K_b - K_c) / tau_p + ((-2) * i_NaK + i_K + i_B_K + i_f_K) / (F * V_c)
  d(Ca_c)/dtime = (Ca_b - Ca_c) / tau_p + ((-2) * i_NaCa + i_Ca_L + i_Ca_T + i_Ca_P + i_B_Ca) / (2 * F * V_c)
Component SR_Ca_uptake_and_release
  values: Ca_up = 16.9531 millimolar, alpha_up = 0.08 nanoA, beta_up = 0.072 nanoA, Ca_rel = 16.8502 millimolar, alpha_rel = 0.5 nanoA per millimolar, k_cyca = 5e-05 millimolar, k_xcs = 0.9, k_SRCa = 22 millimolar, k_rel = 0.004 millimolar, Ca_Calse = 0.952873, F1 = 0.113325, F2 = 0.000759421, F3 = 0.885915
  V_up = 0.01166 * V_i
  V_rel = 0.001296 * V_i
  K1 = k_cyca * k_xcs / k_SRCa
  K2 = Ca_i + Ca_up * K1 + k_cyca * k_xcs + k_cyca
  r_act = 240 * exp((V - 40) * 0.08) + 240 * (Ca_i / (Ca_i + k_rel))^4
  r_inact = 40 + 240 * (Ca_i / (Ca_i + k_rel))^4
  phi_Calse = 770 * Ca_rel * (1 - Ca_Calse) - 641 * Ca_Calse
  d(Ca_Calse)/dtime = phi_Calse
  d(F1)/dtime = 0.96 * F3 - r_act * F1
  d(F2)/dtime = r_act * F1 - r_inact * F2
  d(F3)/dtime = r_inact * F2 - 0.96 * F3
  i_rel = alpha_rel * (F2 / (F2 + 0.25))^2 * Ca_rel
  i_tr = (Ca_up - Ca_rel) * 2 * F * V_up / 0.06418
  i_up = (alpha_up * Ca_i - beta_up * Ca_up * K1) / K2
  d(Ca_up)/dtime = (i_up - i_tr) / (2 * V_up * F)
  d(Ca_rel)/dtime = (i_tr - i_rel) / (2 * V_rel * F) - 11.48 * phi_Calse
Component reversal_potentials
  E_Na = R * T / F * ln(Na_c / Na_i)
  E_K = R * T / F * ln(K_c / K_i)
  E_Ca = 0.5 * R * T / F * ln(Ca_c / Ca_i)
Component cAMP_balance
  values: cAMP = 0.003 millimolar, cGMP = 0.002 millimolar, Iso = 0 millimolar, ACh = 0 millimolar, Km_Iso = 0.00014 millimolar, Km_ACh = 0.00014 millimolar, K_PDE = 6, K_ADC = 0.008 millimolar per second, V_PDE = 20 per second, P_M2_ADC = 0.02, f_Vagal = 200 per second
  d(cAMP)/dtime = 1 * (K_ADC * (1 + Iso / (Iso + Km_Iso) - P_M2_ADC * ACh / (P_M2_ADC * ACh + Km_ACh)) - V_PDE * cGMP * cAMP / (cAMP + K_PDE * cGMP))

This is A Model Of Parasympathetic Modulation Of Pacemaker Rate, 1999 (CellML model, repository CardiacModelling/ical-model-review).

Publication: PMID 10362707

This model has been validated by Penny Noble of Oxford University and is known to run in COR and OpenCell to reproduce the published results. The units have been checked and are balanced.
ABSTRACT: We have extended our compartmental model [Am. J. Physiol. 266 (Cell Physiol. 35): C832-C852, 1994] of the single rabbit sinoatrial node (SAN) cell so that it can simulate cellular responses to bath applications of ACh and isoprenaline as well as the effects of neuronally released ACh. The model employs three different types of muscarinic receptors to explain the variety of responses observed in mammalian cardiac pacemaking cells subjected to vagal stimulation. The response of greatest interest is the ACh-sensitive change in cycle length that is not accompanied by a change in action potential duration or repolarization or hyperpolarization of the maximum diastolic potential. In this case, an ACh-sensitive K+ current is not involved. Membrane hyperpolarization occurs in response to much higher levels of vagal stimulation, and this response is also mimicked by the model. Here, an ACh-sensitive K+ current is involved. The well-known phase-resetting response of the SAN cell to single and periodically applied vagal bursts of impulses is also simulated in the presence and absence of the beta-agonist isoprenaline. Finally, the responses of the SAN cell to longer continuous trains of periodic vagal stimulation are simulated, and this can result in the complete cessation of pacemaking. Therefore, this model is 1) applicable over the full range of intensity and pattern of vagal input and 2) can offer biophysically based explanations for many of the phenomena associated with the autonomic control of cardiac pacemaking.
The original paper reference is cited below:
Parasympathetic modulation of sinoatrial node pacemaker activity in rabbit heart: a unifying model, Semahat S. Demir, John W. Clark and Wayne R. Giles, 1999, American Journal of Physiology, 276, H2221-H2244. PubMed ID: 10362707